α-amyrin biosynthesis

Organisms with evidence: Kandelia candel, Solanum lycopersicum, Arabidopsis thaliana, Catharanthus roseus
Source: MetaCyc

Identifier: PWY-5377
Synonyms: α-amyrin biosynthesis
Pathway class: Triterpenoid Biosynthesis
Expected taxonomic range: Viridiplantae

Reactions in order:
1. (3S)-2,3-epoxy-2,3-dihydrosqualene => α-amyrin (EC 5.4.99.40; RXN-8434)
   enzyme: α-amyrin synthase [Kandelia candel], encoded by KcMS (Q05K37)
   enzyme: α-amyrin synthase, gene not recorded (protein multifunctional triterpene synthase)
   enzyme: α-amyrin synthase [Solanum lycopersicum], encoded by TTS2 (E7DN64)
   enzyme: alpha-amyrin synthase [Arabidopsis thaliana], encoded by LUP2, PEN6
   enzyme: alpha-amyrin synthase [Catharanthus roseus], encoded by AS (I1Z9G0)

Genes (5): KcMS, TTS2, LUP2, PEN6, AS
